# Secobarbital Predicted Metabolism Pathway new (PW176134)

Organism: Homo sapiens
Category: Metabolic

## Description
Metabolites of Secobarbital are predicted with biotransformer.

## Proteins
Cytochrome P450 3A4 (CYP3A4, P08684)

## Compounds and other labels in the diagram
Liver; Secobarbital

## References
PMID 35536252